Reaction: H+ + NADPH + O2 + Senecionine <-> H2O + NADP+ + Senecionine N-oxide (SABIO-RK)
Pathways: Biosynthesis of secondary metabolites; Tropane, piperidine and pyridine alkaloid biosynthesis
KEGG Reaction: R07373